Pathway figure: Changes in the metabolite contents in tryptophan metabolic pathway between different BS groups
Paper: Proteomics Analysis Reveals the Underlying Factors of Mucilage Disappearance in Brasenia schreberi and Its Influence on Nutrient Accumulation. Tingyang Ai, et al. Foods. 2024 Feb;13(4). PMC10888037, F6

Caption: Changes in the metabolite contents in tryptophan metabolic pathway between different BS groups. XAN, xanthurenic acid; 3-OH-KYN, 3-hydroxykynurenine; KYN, kynurenine; Quin, quinolinic acid; KA, kynurenic Acid; NAD, nicotinamide adenine dinucleotide; NFK, N-formylkynurenine; Trp, tryptophan; 5-OH-Try, 5-OH- tryptophan; Tra, tryptamine; ILA, indole-3-lactic acid; IA, indole acrylic acid; IPyA, indole-3-pyruvate; IAA, indole acetic acid; IAAId, indole-3-aldehyde, * means significant differences at p < 0.05 level when compared to LN. LM, BS with rich mucilage from Site1; LN, BS without mucilage from Site1; XN, BS without mucilage form Site2
